glyceraldehyde-3-phosphate dehydrogenase (NADP+) (phosphorylating)
EC 1.2.1.13
Class: Oxidoreductases > Acting on the aldehyde or oxo group of donors > With NAD+ or NADP+ as acceptor
Systematic name: D-glyceraldehyde-3-phosphate:NADP+ oxidoreductase (phosphorylating)
Also called: triosephosphate dehydrogenase (NADP+); dehydrogenase, glyceraldehyde phosphate (nicotinamide adenine dinucleotide phosphate) (phosphorylating); glyceraldehyde phosphate dehydrogenase (nicotinamide adenine dinucleotide phosphate) (phosphorylating); NADP+-glyceraldehyde-3-phosphate dehydrogenase; NADP+-glyceraldehyde phosphate dehydrogenase; NADP+-dependent glyceraldehyde phosphate dehydrogenase; NADP+-triose phosphate dehydrogenase; glyceraldehyde-3-phosphate dehydrogenase (NADP+) (phosphorylating); GAPDH

## Reaction
  D-glyceraldehyde 3-phosphate + phosphate + NADP+ = 3-phospho-D-glyceroyl phosphate + NADPH + H+

## Reactions in KEGG
  D-Glyceraldehyde 3-phosphate + Orthophosphate + NADP+ <=> 3-Phospho-D-glyceroyl phosphate + NADPH + H+ (R01063)

## Substrates
  D-glyceraldehyde 3-phosphate; phosphate; NADP+

## Products
  3-phospho-D-glyceroyl phosphate; NADPH; H+

## Pathways
  Carbon fixation in photosynthetic organisms (map00710)
  Metabolic pathways (map01100)
  Microbial metabolism in diverse environments (map01120)

## Orthologs
  glyceraldehyde-3-phosphate dehydrogenase (NADP+) (phosphorylating) (GAPA, K05298): Arabidopsis GAPA-2, GAPB, GAPA

## History
  EC 1.2.1.13 created 1961

## References
  BRENNEMAN FN and VOLK WA. Glyceraldehyde phosphate dehydrogenase activity with triphosphopyridine nucleotide and with diphosphopyridine nucleotide. J Biol Chem 234:2443-7 (1959) PMID:13804190
  Gibbs M. TPN triosephosphate dehydrogenase from plant tissue. Methods Enzymol 1:411-415 (1955)
  ROSENBERG LL and ARNON DI. The preparation and properties of a new glyceraldehyde-3-phosphate dehydrogenase from photosynthetic tissues. J Biol Chem 217:361-71 (1955) PMID:13271400
